Caption: This represents a simplified cholesterol biosynthetic pathway, also called the “mevalonate” pathway, and major cholesterol derivatives (oxysterols, bile acids, steroid hormones and vitamins). High cholesterol/oxysterol content inhibits (−) de novo synthesis through SREBPs inactivation and activates LXRs, which stimulates (+) bile acid production and inhibits (−) cholesterol uptake. ADP: adenosine diphosphate, ATP: adenosine triphosphate, LXR: liver X receptor, NADP/NADPH: nicotinamide adenine dinucleotide phosphate, SREBPs: sterol regulatory element-binding proteins.
Paper: Even cancer cells watch their cholesterol!. Romain Riscal, et al. Mol Cell. ;76(2):220-231. PMC7225778, Figure 2
Pathway figure: Cholesterol De Novo Synthesis and Derivative Molecules
